Relations of Homo sapiens HOPX in Comparative Toxicogenomics Database, through Pathway Commons
This database curates links between chemicals and genes. Its gene-to-gene pairs are inferred by rule, often only because both genes are linked to the same chemical, so the cited papers may not show a direct effect.

HOPX has its expression controlled by BMP4 [PMID 35267148]; FGF10 [PMID 35267148]; FGF7 [PMID 35267148]; NOG [PMID 27188386].
HOPX is affected by (+)-catechin [PMID 24763279]; 17beta-estradiol [PMID 19619570, 20106945, 22574217]; 2,3,7,8-tetrachlorodibenzodioxine [PMID 19619570, 19933214, 24058054, 26139165, 32109520]; Archazolid B [PMID 25218289]; Arsenic [PMID 32525701]; Arsenic Trioxide [PMID 22521957, 26705709]; CHIR 99021 [PMID 35267148]; N-Nitrosopyrrolidine [PMID 32234424]; S-(1,2-dichlorovinyl)-L-cysteine [PMID 35811015]; UNC1999 [PMID 36321828]; Zinc deficiency [PMID 22171008]; aflatoxin B1 [PMID 20106945, 27153756]; all-trans-retinoic acid [PMID 16249480, 35267148]; antimonite [PMID 32076005]; arsenite(3-) [PMID 32076005]; benzo[a]pyrene [PMID 20106945, 27901495, 32234424]; beta-naphthoflavone [PMID 32858204]; bis(2-ethylhexyl) phthalate [PMID 31163220]; butanal [PMID 26079696]; cadmium atom [PMID 36321828]; cyclosporin A [PMID 20106945]; diuron [PMID 21551480, 35967413]; dorsomorphin [PMID 27188386]; doxorubicin [PMID 30031762]; lipopolysaccharide [PMID 28070326, 35811015].
HOPX is affected by methylmercury chloride [PMID 23179753, 28001369, 34089799]; p-chloromercuribenzoic acid [PMID 26272509, 27188386]; phenylmercury acetate [PMID 26272509, 27188386]; sodium arsenite [PMID 29301061]; sunitinib [PMID 31533062]; temozolomide [PMID 31758290]; trichostatin A [PMID 24935251, 26272509, 27188386]; triclosan [PMID 30510588]; valproic acid [PMID 23179753, 24383497, 24935251, 25979313, 26272509, 27188386 and 2 more].